Relations of Homo sapiens HRC in Comparative Toxicogenomics Database, through Pathway Commons
Gene-to-gene relations here were derived automatically, often by joining two papers through a shared chemical. They need not mean that one gene acts on the other.

HRC changes the state of SMAD3 [PMID 33309619].
HRC controls expression of SMAD3 [PMID 33309619]; TGFB1 [PMID 33309619].
HRC has its expression controlled by TGFB1.
HRC is affected by 5-aza-2'-deoxycytidine [PMID 23300844]; N-methyl-4-phenylpyridinium [PMID 24810058]; Vitamin D metabolite [PMID 33309619]; benzo[a]pyrene [PMID 27901495]; bisphenol A [PMID 37567409]; caffeine [PMID 35688186]; cannabidiol [PMID 34122009]; cisplatin [PMID 23300844]; daunorubicin [PMID 26537877, 28940058]; doxorubicin [PMID 26537877, 28940058, 29385562, 29803840]; ethylparaben [PMID 37690743]; folic acid [PMID 21867686]; leflunomide [PMID 28988120]; mitoxantrone [PMID 26537877, 28940058]; toluene [PMID 26717081]; triclosan [PMID 30510588].